Text mining of the figure suggests these Homo sapiens genes: PARP16, TNKS2, PARP2, BCL2, PARP14, PARP1, PARP4, TIPARP, BAX, PARP12, PARP8, PARP15, PARP10, PARP3, PARP11, PARP9, PARP6, TNKS

Caption: Signaling pathway of chamaejasmine-induced apoptosis in A549 cells.
Paper: Chamaejasmine Induces Apoptosis in Human Lung Adenocarcinoma A549 Cells through a Ros-Mediated Mitochondrial Pathway. Hongyang Yu, et al. Molecules. 2011 Oct;16(10):8165-8180. PMC6264184, F10
Pathway figure: Signaling pathway of chamaejasmine-induced apoptosis in A549 cells
